VxrAB‐mediated antibiotic tolerance
A multifaceted cellular damage repair and prevention pathway promotes high‐level tolerance to β‐lactam antibiotics. Jung‐Ho Shin, et al. EMBO Rep. 2021 Feb 3;22(2):e51790. PMC7857431, F9

PenG induces ETC dysfunction during transition of cell shape from rod to spheroplast, resulting in the production of ROS. Hydrogen peroxide illegitimately induces the Fur regulon, resulting in the upregulation of iron acquisition systems, resulting in enhanced iron influx and lethal oxygen radical generation. VxrAB dampens this response by downregulating iron acquisition genes, in addition to its primary role as a positive regulator of cell wall synthesis genes. SO, superoxide.
